Pkp4 (MGI:MGI:109281)
GO-CAM causal activity model. Organism: Mus musculus.

Other statements:
- Pkp4 (located in postsynaptic density) [direct assay: PMID 17114649]